Category: neuroligin
Organism: Homo sapiens
Source: HGNC, functional category of intercellular communication
Parent category: cell adhesion

Members (5):
NLGN1, NLGN2, NLGN3, NLGN4X, NLGN4Y